An enzyme

## Reaction
* Preferential hydrolysis of the beta-Ala!His dipeptide (carnosine), and also anserine, Xaa!His dipeptides and other dipeptides including homocarnosine

## Reactions in KEGG
* Carnosine + H2O <=> beta-Alanine + L-Histidine (R01166)
* Homocarnosine + H2O <=> 4-Aminobutanoate + L-Histidine (R01992)
* beta-Alanyl-N(pi)-methyl-L-histidine + H2O <=> beta-Alanine + N(pi)-Methyl-L-histidine (R03288)

## Pathways
* Arginine and proline metabolism (map00330)
* Histidine metabolism (map00340)
* beta-Alanine metabolism (map00410)
* Metabolic pathways (map01100)

This enzyme is beta-Ala-His dipeptidase.
EC 3.4.13.20
Class: Hydrolases > Acting on peptide bonds (peptidases) > Dipeptidases
Also called: serum carnosinase

## Comment
* Present in the serum of humans and higher primates, but not in the serum of other mammals. Activated by Cd2+ and citrate. Belongs in peptidase family M20.

## Orthologs
* beta-Ala-His dipeptidase (CNDP1, K05604): human CNDP1

## History
* EC 3.4.13.20 created 1992

## References
* Lenney JF et al. Human serum carnosinase: characterization, distinction from cellular carnosinase, and activation by cadmium. Clin Chim Acta 123:221-31 (1982) PMID:7116644
* Jackson MC et al. Purification and properties of human serum carnosinase. Clin Chim Acta 196:193-205 (1991) PMID:1903095
